Pathway figure: Mini-Review: PDPK1 (3-phosphoinositide dependent protein kinase-1), An Emerging Cancer Stem Cell Target
Paper: Mini-Review: PDPK1 (3-phosphoinositide dependent protein kinase-1), An Emerging Cancer Stem Cell Target. Bogdan Domrachev, et al. J Cancer Treatment Diagn. ;5(1):30-35. PMC8168947, F2
Possible Homo sapiens genes, matched automatically to the figure's text: MST1, PDK1, SUFU, SMO, GLI1, APC, CTNNB1, MYC, PLK1

Caption: Regulation of cancer stemness pathways by PDPK1. A. Membranous recruitment of PDPK1 (right) activates Hippo pathway. B. Activation of WNT/β-catenin signaling. C. PDPK1 activation of S6 kinase activates hedgehog pathway (HH, hedgehog; SMO, smoothened). D. PDPK1-PLK1-MYC signaling axis in cancer.
